Curated chemical-gene interactions, Comparative Toxicogenomics Database (part 2 of 16)
Organism: Mus musculus

- [2,4,4'-trichlorobiphenyl co-treated with the compound co-treated with 2,4,5,2',5'-pentachlorobiphenyl co-treated with 2,2',3',4,4',5-hexachlorobiphenyl co-treated with 2,4,5,2',4',5'-hexachlorobiphenyl co-treated with PCB 180] results in increased expression of ATOH1 mRNA (PMID 25510870)
- [2,4,4'-trichlorobiphenyl co-treated with the compound co-treated with 2,4,5,2',5'-pentachlorobiphenyl co-treated with 2,2',3',4,4',5-hexachlorobiphenyl co-treated with 2,4,5,2',4',5'-hexachlorobiphenyl co-treated with PCB 180] results in decreased expression of ATP2B2 mRNA (PMID 25510870)
- [2,4,4'-trichlorobiphenyl co-treated with the compound co-treated with 2,4,5,2',5'-pentachlorobiphenyl co-treated with 2,2',3',4,4',5-hexachlorobiphenyl co-treated with 2,4,5,2',4',5'-hexachlorobiphenyl co-treated with PCB 180] results in decreased expression of ATP2B3 mRNA (PMID 25510870)
- [2,4,4'-trichlorobiphenyl co-treated with the compound co-treated with 2,4,5,2',5'-pentachlorobiphenyl co-treated with 2,2',3',4,4',5-hexachlorobiphenyl co-treated with 2,4,5,2',4',5'-hexachlorobiphenyl co-treated with PCB 180] results in decreased expression of ATP2B4 mRNA (PMID 25510870)
- [2,4,4'-trichlorobiphenyl co-treated with the compound co-treated with 2,4,5,2',5'-pentachlorobiphenyl co-treated with 2,2',3',4,4',5-hexachlorobiphenyl co-treated with 2,4,5,2',4',5'-hexachlorobiphenyl co-treated with PCB 180] results in decreased expression of ATP5F1E mRNA (PMID 25510870)
- [2,4,4'-trichlorobiphenyl co-treated with the compound co-treated with 2,4,5,2',5'-pentachlorobiphenyl co-treated with 2,2',3',4,4',5-hexachlorobiphenyl co-treated with 2,4,5,2',4',5'-hexachlorobiphenyl co-treated with PCB 180] results in decreased expression of ATP5MC1 mRNA (PMID 25510870)
- [2,4,4'-trichlorobiphenyl co-treated with the compound co-treated with 2,4,5,2',5'-pentachlorobiphenyl co-treated with 2,2',3',4,4',5-hexachlorobiphenyl co-treated with 2,4,5,2',4',5'-hexachlorobiphenyl co-treated with PCB 180] results in decreased expression of ATP5MF mRNA (PMID 25510870)
- [2,4,4'-trichlorobiphenyl co-treated with the compound co-treated with 2,4,5,2',5'-pentachlorobiphenyl co-treated with 2,2',3',4,4',5-hexachlorobiphenyl co-treated with 2,4,5,2',4',5'-hexachlorobiphenyl co-treated with PCB 180] results in decreased expression of ATP5MG mRNA (PMID 25510870)
- [2,4,4'-trichlorobiphenyl co-treated with the compound co-treated with 2,4,5,2',5'-pentachlorobiphenyl co-treated with 2,2',3',4,4',5-hexachlorobiphenyl co-treated with 2,4,5,2',4',5'-hexachlorobiphenyl co-treated with PCB 180] results in decreased expression of ATP5MK mRNA (PMID 25510870)
- [2,4,4'-trichlorobiphenyl co-treated with the compound co-treated with 2,4,5,2',5'-pentachlorobiphenyl co-treated with 2,2',3',4,4',5-hexachlorobiphenyl co-treated with 2,4,5,2',4',5'-hexachlorobiphenyl co-treated with PCB 180] results in decreased expression of ATP6AP1L mRNA (PMID 25510870)
- [2,4,4'-trichlorobiphenyl co-treated with the compound co-treated with 2,4,5,2',5'-pentachlorobiphenyl co-treated with 2,2',3',4,4',5-hexachlorobiphenyl co-treated with 2,4,5,2',4',5'-hexachlorobiphenyl co-treated with PCB 180] results in decreased expression of ATP6V1G3 mRNA (PMID 25510870)
- [2,4,4'-trichlorobiphenyl co-treated with the compound co-treated with 2,4,5,2',5'-pentachlorobiphenyl co-treated with 2,2',3',4,4',5-hexachlorobiphenyl co-treated with 2,4,5,2',4',5'-hexachlorobiphenyl co-treated with PCB 180] results in increased expression of ATR mRNA (PMID 25510870)
- [2,4,4'-trichlorobiphenyl co-treated with the compound co-treated with 2,4,5,2',5'-pentachlorobiphenyl co-treated with 2,2',3',4,4',5-hexachlorobiphenyl co-treated with 2,4,5,2',4',5'-hexachlorobiphenyl co-treated with PCB 180] results in increased expression of ATXN7L2 mRNA (PMID 25510870)
- [2,4,4'-trichlorobiphenyl co-treated with the compound co-treated with 2,4,5,2',5'-pentachlorobiphenyl co-treated with 2,2',3',4,4',5-hexachlorobiphenyl co-treated with 2,4,5,2',4',5'-hexachlorobiphenyl co-treated with PCB 180] results in decreased expression of AUH mRNA (PMID 25510870)
- [2,4,4'-trichlorobiphenyl co-treated with the compound co-treated with 2,4,5,2',5'-pentachlorobiphenyl co-treated with 2,2',3',4,4',5-hexachlorobiphenyl co-treated with 2,4,5,2',4',5'-hexachlorobiphenyl co-treated with PCB 180] results in increased expression of AURKA mRNA (PMID 25510870)
- [2,4,4'-trichlorobiphenyl co-treated with the compound co-treated with 2,4,5,2',5'-pentachlorobiphenyl co-treated with 2,2',3',4,4',5-hexachlorobiphenyl co-treated with 2,4,5,2',4',5'-hexachlorobiphenyl co-treated with PCB 180] results in increased expression of AURKB mRNA (PMID 25510870)
- [2,4,4'-trichlorobiphenyl co-treated with the compound co-treated with 2,4,5,2',5'-pentachlorobiphenyl co-treated with 2,2',3',4,4',5-hexachlorobiphenyl co-treated with 2,4,5,2',4',5'-hexachlorobiphenyl co-treated with PCB 180] results in decreased expression of AVPI1 mRNA (PMID 25510870)
- [2,4,4'-trichlorobiphenyl co-treated with the compound co-treated with 2,4,5,2',5'-pentachlorobiphenyl co-treated with 2,2',3',4,4',5-hexachlorobiphenyl co-treated with 2,4,5,2',4',5'-hexachlorobiphenyl co-treated with PCB 180] results in decreased expression of AZGP1 mRNA (PMID 25510870)
- [2,4,4'-trichlorobiphenyl co-treated with the compound co-treated with 2,4,5,2',5'-pentachlorobiphenyl co-treated with 2,2',3',4,4',5-hexachlorobiphenyl co-treated with 2,4,5,2',4',5'-hexachlorobiphenyl co-treated with PCB 180] results in decreased expression of B3GAT1 mRNA (PMID 25510870)
- [2,4,4'-trichlorobiphenyl co-treated with the compound co-treated with 2,4,5,2',5'-pentachlorobiphenyl co-treated with 2,2',3',4,4',5-hexachlorobiphenyl co-treated with 2,4,5,2',4',5'-hexachlorobiphenyl co-treated with PCB 180] results in decreased expression of B3GAT2 mRNA (PMID 25510870)
- [2,4,4'-trichlorobiphenyl co-treated with the compound co-treated with 2,4,5,2',5'-pentachlorobiphenyl co-treated with 2,2',3',4,4',5-hexachlorobiphenyl co-treated with 2,4,5,2',4',5'-hexachlorobiphenyl co-treated with PCB 180] results in increased expression of B4GALNT4 mRNA (PMID 25510870)
- [2,4,4'-trichlorobiphenyl co-treated with the compound co-treated with 2,4,5,2',5'-pentachlorobiphenyl co-treated with 2,2',3',4,4',5-hexachlorobiphenyl co-treated with 2,4,5,2',4',5'-hexachlorobiphenyl co-treated with PCB 180] results in increased expression of BABAM2 mRNA (PMID 25510870)
- [2,4,4'-trichlorobiphenyl co-treated with the compound co-treated with 2,4,5,2',5'-pentachlorobiphenyl co-treated with 2,2',3',4,4',5-hexachlorobiphenyl co-treated with 2,4,5,2',4',5'-hexachlorobiphenyl co-treated with PCB 180] results in increased expression of BARD1 mRNA (PMID 25510870)
- [2,4,4'-trichlorobiphenyl co-treated with the compound co-treated with 2,4,5,2',5'-pentachlorobiphenyl co-treated with 2,2',3',4,4',5-hexachlorobiphenyl co-treated with 2,4,5,2',4',5'-hexachlorobiphenyl co-treated with PCB 180] results in increased expression of BARHL1 mRNA (PMID 25510870)
- [2,4,4'-trichlorobiphenyl co-treated with the compound co-treated with 2,4,5,2',5'-pentachlorobiphenyl co-treated with 2,2',3',4,4',5-hexachlorobiphenyl co-treated with 2,4,5,2',4',5'-hexachlorobiphenyl co-treated with PCB 180] results in decreased expression of BARX2 mRNA (PMID 25510870)
- [2,4,4'-trichlorobiphenyl co-treated with the compound co-treated with 2,4,5,2',5'-pentachlorobiphenyl co-treated with 2,2',3',4,4',5-hexachlorobiphenyl co-treated with 2,4,5,2',4',5'-hexachlorobiphenyl co-treated with PCB 180] results in increased expression of BAZ1A mRNA (PMID 25510870)
- [2,4,4'-trichlorobiphenyl co-treated with the compound co-treated with 2,4,5,2',5'-pentachlorobiphenyl co-treated with 2,2',3',4,4',5-hexachlorobiphenyl co-treated with 2,4,5,2',4',5'-hexachlorobiphenyl co-treated with PCB 180] results in increased expression of BAZ2B mRNA (PMID 25510870)
- [2,4,4'-trichlorobiphenyl co-treated with the compound co-treated with 2,4,5,2',5'-pentachlorobiphenyl co-treated with 2,2',3',4,4',5-hexachlorobiphenyl co-treated with 2,4,5,2',4',5'-hexachlorobiphenyl co-treated with PCB 180] results in increased expression of BBX mRNA (PMID 25510870)
- [2,4,4'-trichlorobiphenyl co-treated with the compound co-treated with 2,4,5,2',5'-pentachlorobiphenyl co-treated with 2,2',3',4,4',5-hexachlorobiphenyl co-treated with 2,4,5,2',4',5'-hexachlorobiphenyl co-treated with PCB 180] results in decreased expression of BCL2L14 mRNA (PMID 25510870)
- [2,4,4'-trichlorobiphenyl co-treated with the compound co-treated with 2,4,5,2',5'-pentachlorobiphenyl co-treated with 2,2',3',4,4',5-hexachlorobiphenyl co-treated with 2,4,5,2',4',5'-hexachlorobiphenyl co-treated with PCB 180] results in decreased expression of BEND4 mRNA (PMID 25510870)
- [2,4,4'-trichlorobiphenyl co-treated with the compound co-treated with 2,4,5,2',5'-pentachlorobiphenyl co-treated with 2,2',3',4,4',5-hexachlorobiphenyl co-treated with 2,4,5,2',4',5'-hexachlorobiphenyl co-treated with PCB 180] results in increased expression of BEND7 mRNA (PMID 25510870)
- [2,4,4'-trichlorobiphenyl co-treated with the compound co-treated with 2,4,5,2',5'-pentachlorobiphenyl co-treated with 2,2',3',4,4',5-hexachlorobiphenyl co-treated with 2,4,5,2',4',5'-hexachlorobiphenyl co-treated with PCB 180] results in increased expression of BIRC3 mRNA (PMID 25510870)
- [2,4,4'-trichlorobiphenyl co-treated with the compound co-treated with 2,4,5,2',5'-pentachlorobiphenyl co-treated with 2,2',3',4,4',5-hexachlorobiphenyl co-treated with 2,4,5,2',4',5'-hexachlorobiphenyl co-treated with PCB 180] results in increased expression of BIRC5 mRNA (PMID 25510870)
- [2,4,4'-trichlorobiphenyl co-treated with the compound co-treated with 2,4,5,2',5'-pentachlorobiphenyl co-treated with 2,2',3',4,4',5-hexachlorobiphenyl co-treated with 2,4,5,2',4',5'-hexachlorobiphenyl co-treated with PCB 180] results in decreased expression of BLTP3A mRNA (PMID 25510870)
- [2,4,4'-trichlorobiphenyl co-treated with the compound co-treated with 2,4,5,2',5'-pentachlorobiphenyl co-treated with 2,2',3',4,4',5-hexachlorobiphenyl co-treated with 2,4,5,2',4',5'-hexachlorobiphenyl co-treated with PCB 180] results in decreased expression of BMAL2 mRNA (PMID 25510870)
- [2,4,4'-trichlorobiphenyl co-treated with the compound co-treated with 2,4,5,2',5'-pentachlorobiphenyl co-treated with 2,2',3',4,4',5-hexachlorobiphenyl co-treated with 2,4,5,2',4',5'-hexachlorobiphenyl co-treated with PCB 180] results in increased expression of BNIP2 mRNA (PMID 25510870)
- [2,4,4'-trichlorobiphenyl co-treated with the compound co-treated with 2,4,5,2',5'-pentachlorobiphenyl co-treated with 2,2',3',4,4',5-hexachlorobiphenyl co-treated with 2,4,5,2',4',5'-hexachlorobiphenyl co-treated with PCB 180] results in increased expression of BORA mRNA (PMID 25510870)
- [2,4,4'-trichlorobiphenyl co-treated with the compound co-treated with 2,4,5,2',5'-pentachlorobiphenyl co-treated with 2,2',3',4,4',5-hexachlorobiphenyl co-treated with 2,4,5,2',4',5'-hexachlorobiphenyl co-treated with PCB 180] results in decreased expression of BPIFB6 mRNA (PMID 25510870)
- [2,4,4'-trichlorobiphenyl co-treated with the compound co-treated with 2,4,5,2',5'-pentachlorobiphenyl co-treated with 2,2',3',4,4',5-hexachlorobiphenyl co-treated with 2,4,5,2',4',5'-hexachlorobiphenyl co-treated with PCB 180] results in increased expression of BRCA2 mRNA (PMID 25510870)
- [2,4,4'-trichlorobiphenyl co-treated with the compound co-treated with 2,4,5,2',5'-pentachlorobiphenyl co-treated with 2,2',3',4,4',5-hexachlorobiphenyl co-treated with 2,4,5,2',4',5'-hexachlorobiphenyl co-treated with PCB 180] results in increased expression of BRCA2 protein (PMID 25510870)
- [2,4,4'-trichlorobiphenyl co-treated with the compound co-treated with 2,4,5,2',5'-pentachlorobiphenyl co-treated with 2,2',3',4,4',5-hexachlorobiphenyl co-treated with 2,4,5,2',4',5'-hexachlorobiphenyl co-treated with PCB 180] results in increased expression of BRD8 mRNA (PMID 25510870)
- [2,4,4'-trichlorobiphenyl co-treated with the compound co-treated with 2,4,5,2',5'-pentachlorobiphenyl co-treated with 2,2',3',4,4',5-hexachlorobiphenyl co-treated with 2,4,5,2',4',5'-hexachlorobiphenyl co-treated with PCB 180] results in decreased expression of BRICD5 mRNA (PMID 25510870)
- [2,4,4'-trichlorobiphenyl co-treated with the compound co-treated with 2,4,5,2',5'-pentachlorobiphenyl co-treated with 2,2',3',4,4',5-hexachlorobiphenyl co-treated with 2,4,5,2',4',5'-hexachlorobiphenyl co-treated with PCB 180] results in decreased expression of BRINP3 mRNA (PMID 25510870)
- [2,4,4'-trichlorobiphenyl co-treated with the compound co-treated with 2,4,5,2',5'-pentachlorobiphenyl co-treated with 2,2',3',4,4',5-hexachlorobiphenyl co-treated with 2,4,5,2',4',5'-hexachlorobiphenyl co-treated with PCB 180] results in increased expression of BRIP1 mRNA (PMID 25510870)
- [2,4,4'-trichlorobiphenyl co-treated with the compound co-treated with 2,4,5,2',5'-pentachlorobiphenyl co-treated with 2,2',3',4,4',5-hexachlorobiphenyl co-treated with 2,4,5,2',4',5'-hexachlorobiphenyl co-treated with PCB 180] results in decreased expression of BRWD3 mRNA (PMID 25510870)
- [2,4,4'-trichlorobiphenyl co-treated with the compound co-treated with 2,4,5,2',5'-pentachlorobiphenyl co-treated with 2,2',3',4,4',5-hexachlorobiphenyl co-treated with 2,4,5,2',4',5'-hexachlorobiphenyl co-treated with PCB 180] results in increased expression of BTG1 mRNA (PMID 25510870)
- [2,4,4'-trichlorobiphenyl co-treated with the compound co-treated with 2,4,5,2',5'-pentachlorobiphenyl co-treated with 2,2',3',4,4',5-hexachlorobiphenyl co-treated with 2,4,5,2',4',5'-hexachlorobiphenyl co-treated with PCB 180] results in decreased expression of BTNL5-PS mRNA (PMID 25510870)
- [2,4,4'-trichlorobiphenyl co-treated with the compound co-treated with 2,4,5,2',5'-pentachlorobiphenyl co-treated with 2,2',3',4,4',5-hexachlorobiphenyl co-treated with 2,4,5,2',4',5'-hexachlorobiphenyl co-treated with PCB 180] results in increased expression of BUB1 mRNA (PMID 25510870)
- [2,4,4'-trichlorobiphenyl co-treated with the compound co-treated with 2,4,5,2',5'-pentachlorobiphenyl co-treated with 2,2',3',4,4',5-hexachlorobiphenyl co-treated with 2,4,5,2',4',5'-hexachlorobiphenyl co-treated with PCB 180] results in increased expression of BUB1B mRNA (PMID 25510870)
- [2,4,4'-trichlorobiphenyl co-treated with the compound co-treated with 2,4,5,2',5'-pentachlorobiphenyl co-treated with 2,2',3',4,4',5-hexachlorobiphenyl co-treated with 2,4,5,2',4',5'-hexachlorobiphenyl co-treated with PCB 180] results in decreased expression of C1QTNF4 mRNA (PMID 25510870)
- [2,4,4'-trichlorobiphenyl co-treated with the compound co-treated with 2,4,5,2',5'-pentachlorobiphenyl co-treated with 2,2',3',4,4',5-hexachlorobiphenyl co-treated with 2,4,5,2',4',5'-hexachlorobiphenyl co-treated with PCB 180] results in decreased expression of C7 mRNA (PMID 25510870)
- [2,4,4'-trichlorobiphenyl co-treated with the compound co-treated with 2,4,5,2',5'-pentachlorobiphenyl co-treated with 2,2',3',4,4',5-hexachlorobiphenyl co-treated with 2,4,5,2',4',5'-hexachlorobiphenyl co-treated with PCB 180] results in decreased expression of C8B mRNA (PMID 25510870)
- [2,4,4'-trichlorobiphenyl co-treated with the compound co-treated with 2,4,5,2',5'-pentachlorobiphenyl co-treated with 2,2',3',4,4',5-hexachlorobiphenyl co-treated with 2,4,5,2',4',5'-hexachlorobiphenyl co-treated with PCB 180] results in increased expression of CACNA1F mRNA (PMID 25510870)
- [2,4,4'-trichlorobiphenyl co-treated with the compound co-treated with 2,4,5,2',5'-pentachlorobiphenyl co-treated with 2,2',3',4,4',5-hexachlorobiphenyl co-treated with 2,4,5,2',4',5'-hexachlorobiphenyl co-treated with PCB 180] results in decreased expression of CACNG7 mRNA (PMID 25510870)
- [2,4,4'-trichlorobiphenyl co-treated with the compound co-treated with 2,4,5,2',5'-pentachlorobiphenyl co-treated with 2,2',3',4,4',5-hexachlorobiphenyl co-treated with 2,4,5,2',4',5'-hexachlorobiphenyl co-treated with PCB 180] results in decreased expression of CALB1 mRNA (PMID 25510870)
- [2,4,4'-trichlorobiphenyl co-treated with the compound co-treated with 2,4,5,2',5'-pentachlorobiphenyl co-treated with 2,2',3',4,4',5-hexachlorobiphenyl co-treated with 2,4,5,2',4',5'-hexachlorobiphenyl co-treated with PCB 180] results in decreased expression of CALB2 mRNA (PMID 25510870)
- [2,4,4'-trichlorobiphenyl co-treated with the compound co-treated with 2,4,5,2',5'-pentachlorobiphenyl co-treated with 2,2',3',4,4',5-hexachlorobiphenyl co-treated with 2,4,5,2',4',5'-hexachlorobiphenyl co-treated with PCB 180] results in decreased expression of CALM3 mRNA (PMID 25510870)
- [2,4,4'-trichlorobiphenyl co-treated with the compound co-treated with 2,4,5,2',5'-pentachlorobiphenyl co-treated with 2,2',3',4,4',5-hexachlorobiphenyl co-treated with 2,4,5,2',4',5'-hexachlorobiphenyl co-treated with PCB 180] results in decreased expression of CALY mRNA (PMID 25510870)
- [2,4,4'-trichlorobiphenyl co-treated with the compound co-treated with 2,4,5,2',5'-pentachlorobiphenyl co-treated with 2,2',3',4,4',5-hexachlorobiphenyl co-treated with 2,4,5,2',4',5'-hexachlorobiphenyl co-treated with PCB 180] results in decreased expression of CAMK2A mRNA (PMID 25510870)
- [2,4,4'-trichlorobiphenyl co-treated with the compound co-treated with 2,4,5,2',5'-pentachlorobiphenyl co-treated with 2,2',3',4,4',5-hexachlorobiphenyl co-treated with 2,4,5,2',4',5'-hexachlorobiphenyl co-treated with PCB 180] results in decreased expression of CAMK2B mRNA (PMID 25510870)
- [2,4,4'-trichlorobiphenyl co-treated with the compound co-treated with 2,4,5,2',5'-pentachlorobiphenyl co-treated with 2,2',3',4,4',5-hexachlorobiphenyl co-treated with 2,4,5,2',4',5'-hexachlorobiphenyl co-treated with PCB 180] results in decreased expression of CAMK2N1 mRNA (PMID 25510870)
- [2,4,4'-trichlorobiphenyl co-treated with the compound co-treated with 2,4,5,2',5'-pentachlorobiphenyl co-treated with 2,2',3',4,4',5-hexachlorobiphenyl co-treated with 2,4,5,2',4',5'-hexachlorobiphenyl co-treated with PCB 180] results in decreased expression of CAMK4 mRNA (PMID 25510870)
- [2,4,4'-trichlorobiphenyl co-treated with the compound co-treated with 2,4,5,2',5'-pentachlorobiphenyl co-treated with 2,2',3',4,4',5-hexachlorobiphenyl co-treated with 2,4,5,2',4',5'-hexachlorobiphenyl co-treated with PCB 180] results in decreased expression of CAMKK2 mRNA (PMID 25510870)
- [2,4,4'-trichlorobiphenyl co-treated with the compound co-treated with 2,4,5,2',5'-pentachlorobiphenyl co-treated with 2,2',3',4,4',5-hexachlorobiphenyl co-treated with 2,4,5,2',4',5'-hexachlorobiphenyl co-treated with PCB 180] results in decreased expression of CAP2 mRNA (PMID 25510870)
- [2,4,4'-trichlorobiphenyl co-treated with the compound co-treated with 2,4,5,2',5'-pentachlorobiphenyl co-treated with 2,2',3',4,4',5-hexachlorobiphenyl co-treated with 2,4,5,2',4',5'-hexachlorobiphenyl co-treated with PCB 180] results in increased expression of CAPZA1 mRNA (PMID 25510870)
- [2,4,4'-trichlorobiphenyl co-treated with the compound co-treated with 2,4,5,2',5'-pentachlorobiphenyl co-treated with 2,2',3',4,4',5-hexachlorobiphenyl co-treated with 2,4,5,2',4',5'-hexachlorobiphenyl co-treated with PCB 180] results in decreased expression of CAR12 mRNA (PMID 25510870)
- [2,4,4'-trichlorobiphenyl co-treated with the compound co-treated with 2,4,5,2',5'-pentachlorobiphenyl co-treated with 2,2',3',4,4',5-hexachlorobiphenyl co-treated with 2,4,5,2',4',5'-hexachlorobiphenyl co-treated with PCB 180] results in decreased expression of CAR7 mRNA (PMID 25510870)
- [2,4,4'-trichlorobiphenyl co-treated with the compound co-treated with 2,4,5,2',5'-pentachlorobiphenyl co-treated with 2,2',3',4,4',5-hexachlorobiphenyl co-treated with 2,4,5,2',4',5'-hexachlorobiphenyl co-treated with PCB 180] results in decreased expression of CAR8 mRNA (PMID 25510870)
- [2,4,4'-trichlorobiphenyl co-treated with the compound co-treated with 2,4,5,2',5'-pentachlorobiphenyl co-treated with 2,2',3',4,4',5-hexachlorobiphenyl co-treated with 2,4,5,2',4',5'-hexachlorobiphenyl co-treated with PCB 180] results in decreased expression of CARTPT mRNA (PMID 25510870)
- [2,4,4'-trichlorobiphenyl co-treated with the compound co-treated with 2,4,5,2',5'-pentachlorobiphenyl co-treated with 2,2',3',4,4',5-hexachlorobiphenyl co-treated with 2,4,5,2',4',5'-hexachlorobiphenyl co-treated with PCB 180] results in decreased expression of CASZ1 mRNA (PMID 25510870)
- [2,4,4'-trichlorobiphenyl co-treated with the compound co-treated with 2,4,5,2',5'-pentachlorobiphenyl co-treated with 2,2',3',4,4',5-hexachlorobiphenyl co-treated with 2,4,5,2',4',5'-hexachlorobiphenyl co-treated with PCB 180] results in decreased expression of CATSPERD mRNA (PMID 25510870)
- [2,4,4'-trichlorobiphenyl co-treated with the compound co-treated with 2,4,5,2',5'-pentachlorobiphenyl co-treated with 2,2',3',4,4',5-hexachlorobiphenyl co-treated with 2,4,5,2',4',5'-hexachlorobiphenyl co-treated with PCB 180] results in increased expression of CATSPERG1 mRNA (PMID 25510870)
- [2,4,4'-trichlorobiphenyl co-treated with the compound co-treated with 2,4,5,2',5'-pentachlorobiphenyl co-treated with 2,2',3',4,4',5-hexachlorobiphenyl co-treated with 2,4,5,2',4',5'-hexachlorobiphenyl co-treated with PCB 180] results in decreased expression of CBLN4 mRNA (PMID 25510870)
- [2,4,4'-trichlorobiphenyl co-treated with the compound co-treated with 2,4,5,2',5'-pentachlorobiphenyl co-treated with 2,2',3',4,4',5-hexachlorobiphenyl co-treated with 2,4,5,2',4',5'-hexachlorobiphenyl co-treated with PCB 180] results in increased expression of CBX2 mRNA (PMID 25510870)
- [2,4,4'-trichlorobiphenyl co-treated with the compound co-treated with 2,4,5,2',5'-pentachlorobiphenyl co-treated with 2,2',3',4,4',5-hexachlorobiphenyl co-treated with 2,4,5,2',4',5'-hexachlorobiphenyl co-treated with PCB 180] results in decreased expression of CBX7 mRNA (PMID 25510870)
- [2,4,4'-trichlorobiphenyl co-treated with the compound co-treated with 2,4,5,2',5'-pentachlorobiphenyl co-treated with 2,2',3',4,4',5-hexachlorobiphenyl co-treated with 2,4,5,2',4',5'-hexachlorobiphenyl co-treated with PCB 180] results in increased expression of CCDC116 mRNA (PMID 25510870)
- [2,4,4'-trichlorobiphenyl co-treated with the compound co-treated with 2,4,5,2',5'-pentachlorobiphenyl co-treated with 2,2',3',4,4',5-hexachlorobiphenyl co-treated with 2,4,5,2',4',5'-hexachlorobiphenyl co-treated with PCB 180] results in decreased expression of CCDC148 mRNA (PMID 25510870)
- [2,4,4'-trichlorobiphenyl co-treated with the compound co-treated with 2,4,5,2',5'-pentachlorobiphenyl co-treated with 2,2',3',4,4',5-hexachlorobiphenyl co-treated with 2,4,5,2',4',5'-hexachlorobiphenyl co-treated with PCB 180] results in decreased expression of CCDC175 mRNA (PMID 25510870)
- [2,4,4'-trichlorobiphenyl co-treated with the compound co-treated with 2,4,5,2',5'-pentachlorobiphenyl co-treated with 2,2',3',4,4',5-hexachlorobiphenyl co-treated with 2,4,5,2',4',5'-hexachlorobiphenyl co-treated with PCB 180] results in decreased expression of CCDC60 mRNA (PMID 25510870)
- [2,4,4'-trichlorobiphenyl co-treated with the compound co-treated with 2,4,5,2',5'-pentachlorobiphenyl co-treated with 2,2',3',4,4',5-hexachlorobiphenyl co-treated with 2,4,5,2',4',5'-hexachlorobiphenyl co-treated with PCB 180] results in decreased expression of CCDC70 mRNA (PMID 25510870)
- [2,4,4'-trichlorobiphenyl co-treated with the compound co-treated with 2,4,5,2',5'-pentachlorobiphenyl co-treated with 2,2',3',4,4',5-hexachlorobiphenyl co-treated with 2,4,5,2',4',5'-hexachlorobiphenyl co-treated with PCB 180] results in decreased expression of CCDC74A mRNA (PMID 25510870)
- [2,4,4'-trichlorobiphenyl co-treated with the compound co-treated with 2,4,5,2',5'-pentachlorobiphenyl co-treated with 2,2',3',4,4',5-hexachlorobiphenyl co-treated with 2,4,5,2',4',5'-hexachlorobiphenyl co-treated with PCB 180] results in increased expression of CCDC8 mRNA (PMID 25510870)
- [2,4,4'-trichlorobiphenyl co-treated with the compound co-treated with 2,4,5,2',5'-pentachlorobiphenyl co-treated with 2,2',3',4,4',5-hexachlorobiphenyl co-treated with 2,4,5,2',4',5'-hexachlorobiphenyl co-treated with PCB 180] results in decreased expression of CCDC83 mRNA (PMID 25510870)
- [2,4,4'-trichlorobiphenyl co-treated with the compound co-treated with 2,4,5,2',5'-pentachlorobiphenyl co-treated with 2,2',3',4,4',5-hexachlorobiphenyl co-treated with 2,4,5,2',4',5'-hexachlorobiphenyl co-treated with PCB 180] results in decreased expression of CCDC85B mRNA (PMID 25510870)
- [2,4,4'-trichlorobiphenyl co-treated with the compound co-treated with 2,4,5,2',5'-pentachlorobiphenyl co-treated with 2,2',3',4,4',5-hexachlorobiphenyl co-treated with 2,4,5,2',4',5'-hexachlorobiphenyl co-treated with PCB 180] results in decreased expression of CCDC85C mRNA (PMID 25510870)
- [2,4,4'-trichlorobiphenyl co-treated with the compound co-treated with 2,4,5,2',5'-pentachlorobiphenyl co-treated with 2,2',3',4,4',5-hexachlorobiphenyl co-treated with 2,4,5,2',4',5'-hexachlorobiphenyl co-treated with PCB 180] results in decreased expression of CCK mRNA (PMID 25510870)
- [2,4,4'-trichlorobiphenyl co-treated with the compound co-treated with 2,4,5,2',5'-pentachlorobiphenyl co-treated with 2,2',3',4,4',5-hexachlorobiphenyl co-treated with 2,4,5,2',4',5'-hexachlorobiphenyl co-treated with PCB 180] results in increased expression of CCL1 mRNA (PMID 25510870)
- [2,4,4'-trichlorobiphenyl co-treated with the compound co-treated with 2,4,5,2',5'-pentachlorobiphenyl co-treated with 2,2',3',4,4',5-hexachlorobiphenyl co-treated with 2,4,5,2',4',5'-hexachlorobiphenyl co-treated with PCB 180] results in increased expression of CCL2 mRNA (PMID 25510870)
- [2,4,4'-trichlorobiphenyl co-treated with the compound co-treated with 2,4,5,2',5'-pentachlorobiphenyl co-treated with 2,2',3',4,4',5-hexachlorobiphenyl co-treated with 2,4,5,2',4',5'-hexachlorobiphenyl co-treated with PCB 180] results in increased expression of CCL28 mRNA (PMID 25510870)
- [2,4,4'-trichlorobiphenyl co-treated with the compound co-treated with 2,4,5,2',5'-pentachlorobiphenyl co-treated with 2,2',3',4,4',5-hexachlorobiphenyl co-treated with 2,4,5,2',4',5'-hexachlorobiphenyl co-treated with PCB 180] results in increased expression of CCNA1 mRNA (PMID 25510870)
- [2,4,4'-trichlorobiphenyl co-treated with the compound co-treated with 2,4,5,2',5'-pentachlorobiphenyl co-treated with 2,2',3',4,4',5-hexachlorobiphenyl co-treated with 2,4,5,2',4',5'-hexachlorobiphenyl co-treated with PCB 180] results in increased expression of CCNA2 mRNA (PMID 25510870)
- [2,4,4'-trichlorobiphenyl co-treated with the compound co-treated with 2,4,5,2',5'-pentachlorobiphenyl co-treated with 2,2',3',4,4',5-hexachlorobiphenyl co-treated with 2,4,5,2',4',5'-hexachlorobiphenyl co-treated with PCB 180] results in increased expression of CCNB1 mRNA (PMID 25510870)
- [2,4,4'-trichlorobiphenyl co-treated with the compound co-treated with 2,4,5,2',5'-pentachlorobiphenyl co-treated with 2,2',3',4,4',5-hexachlorobiphenyl co-treated with 2,4,5,2',4',5'-hexachlorobiphenyl co-treated with PCB 180] results in increased expression of CCNB2 mRNA (PMID 25510870)
- [2,4,4'-trichlorobiphenyl co-treated with the compound co-treated with 2,4,5,2',5'-pentachlorobiphenyl co-treated with 2,2',3',4,4',5-hexachlorobiphenyl co-treated with 2,4,5,2',4',5'-hexachlorobiphenyl co-treated with PCB 180] results in increased expression of CCND2 mRNA (PMID 25510870)
- [2,4,4'-trichlorobiphenyl co-treated with the compound co-treated with 2,4,5,2',5'-pentachlorobiphenyl co-treated with 2,2',3',4,4',5-hexachlorobiphenyl co-treated with 2,4,5,2',4',5'-hexachlorobiphenyl co-treated with PCB 180] results in increased expression of CCNE1 mRNA (PMID 25510870)
- [2,4,4'-trichlorobiphenyl co-treated with the compound co-treated with 2,4,5,2',5'-pentachlorobiphenyl co-treated with 2,2',3',4,4',5-hexachlorobiphenyl co-treated with 2,4,5,2',4',5'-hexachlorobiphenyl co-treated with PCB 180] results in increased expression of CCNF mRNA (PMID 25510870)
- [2,4,4'-trichlorobiphenyl co-treated with the compound co-treated with 2,4,5,2',5'-pentachlorobiphenyl co-treated with 2,2',3',4,4',5-hexachlorobiphenyl co-treated with 2,4,5,2',4',5'-hexachlorobiphenyl co-treated with PCB 180] results in increased expression of CD1D1 mRNA (PMID 25510870)
- [2,4,4'-trichlorobiphenyl co-treated with the compound co-treated with 2,4,5,2',5'-pentachlorobiphenyl co-treated with 2,2',3',4,4',5-hexachlorobiphenyl co-treated with 2,4,5,2',4',5'-hexachlorobiphenyl co-treated with PCB 180] results in increased expression of CD1D2 mRNA (PMID 25510870)
- [2,4,4'-trichlorobiphenyl co-treated with the compound co-treated with 2,4,5,2',5'-pentachlorobiphenyl co-treated with 2,2',3',4,4',5-hexachlorobiphenyl co-treated with 2,4,5,2',4',5'-hexachlorobiphenyl co-treated with PCB 180] results in decreased expression of CD209C mRNA (PMID 25510870)

Compound: 2,5,2',5'-tetrachlorobiphenyl (MeSH C009407)
